# Cbp/p300-interacting transactivator 2
KEGG ortholog K21361
Symbol: CITED2

## Pathways
  Mitophagy - animal (map04137)

## Diseases
  Atrial septal defect (H00546)
  Ventricular septal defect (H01926)

## Genes in model organisms
  Homo sapiens (human): CITED2
  Mus musculus (house mouse): Cited2
  Rattus norvegicus (rat): Cited2
  Danio rerio (zebrafish): cited2

## References
  Shioda T et al. msg1, a novel melanocyte-specific gene, encodes a nuclear protein and is associated with pigmentation. Proc Natl Acad Sci U S A 93:12298-303 (1996) PMID:8901575
  Bakker WJ et al. FOXO3a is activated in response to hypoxic stress and inhibits HIF1-induced apoptosis via regulation of CITED2. Mol Cell 28:941-53 (2007) doi:10.1016/j.molcel.2007.10.035
